A drug

[Efficacy]
* Active immunization (papillomavirus)

[Interactions]
* Drug interaction

Name of this drug: Recombinant adsorbed bivalent human papillomavirus-like particle vaccine (derived from Trichoplusia ni cells)
KEGG drug D10212
Also called: Cervarix (TN)

[Classification]
* Anatomical Therapeutic Chemical (ATC) classification > J ANTIINFECTIVES FOR SYSTEMIC USE > J07 VACCINES > J07B VIRAL VACCINES > J07BM Papillomavirus vaccines > J07BM02 Papillomavirus (human types 16, 18)
* Therapeutic category of drugs in Japan > 6  Agents against pathologic organisms and parasites > 63  Biological preparations > 631  Vaccines > 6313  Viral vaccines
* New drug approvals in Europe [br08329.html] > European public assessment reports (EPAR) authorised medicine
* New drug approvals in Japan [br08318.html] > Drugs with new active ingredients

[Comment]
* Therapeutic category: 6313
* ATC code: J07BM02
* Product: D10212<JP>

[Cross-references]
* PubChem: 163312243
